Pathway: 5-phospho-alpha-D-ribose 1-diphosphate biosynthesis
Organism: Helicobacter pylori (strain ATCC 700392 / 26695) (Campylobacter pylori)

Class: Metabolic intermediate biosynthesis

Sub-pathway: 5-phospho-alpha-D-ribose 1-diphosphate from D-ribose 5-phosphate (route I)
Step 1 of 1: Ribose-phosphate pyrophosphokinase, gene prs (HP_0742), UniProt P56184, EC 2.7.6.1
  D-ribose 5-phosphate + ATP = 5-phospho-alpha-D-ribose 1-diphosphate + AMP + H(+) [RHEA:15609]
  Cofactors: Mg(2+)
  Location: Cytoplasm
  Evidence for the pathway: by sequence model
